A KEGG ortholog group

Pathways
* Adherens junction (map04520)

This ortholog is Ras-associating and dilute domain-containing protein.
KEGG ortholog K26418
Symbol: RADIL

Genes in model organisms
* Homo sapiens (human): RADIL
* Mus musculus (house mouse): Radil
* Rattus norvegicus (rat): Radil
* Danio rerio (zebrafish): radil2a, radil, radil2b

References
* Smolen GA et al. A Rap GTPase interactor, RADIL, mediates migration of neural crest precursors. Genes Dev 21:2131-6 (2007) doi:10.1101/gad.1561507
